RHEA:20708: erythritol kinase (D-erythritol 4-phosphate-forming)

Enzyme classification: EC 2.7.1.27, erythritol kinase (D-erythritol 4-phosphate-forming)
Equation: erythritol + ATP = D-erythritol 4-phosphate + ADP + H(+)
Participants:
- erythritol: CHEBI:17113; formula C4H10O4, charge 0; SMILES OC[C@@H](O)[C@@H](O)CO
- ATP [ATP(4−)]: CHEBI:30616; formula C10H12N5O13P3, charge -4; SMILES Nc1ncnc2c1ncn2[C@@H]1O[C@H](COP(=O)([O-])OP(=O)([O-])OP(=O)([O-])[O-])[C@@H](O)[C@H]1O
- D-erythritol 4-phosphate [D-erythritol 4-phosphate(2−)]: CHEBI:57508; formula C4H9O7P, charge -2; SMILES O=P([O-])([O-])OC[C@@H](O)[C@@H](O)CO
- ADP [ADP(3−)]: CHEBI:456216; formula C10H12N5O10P2, charge -3; SMILES Nc1ncnc2c1ncn2[C@@H]1O[C@H](COP(=O)([O-])OP(=O)([O-])[O-])[C@@H](O)[C@H]1O
- H(+) [hydron]: CHEBI:15378; formula H, charge 1; SMILES [H+]
Reaction SMILES (left to right): OC[C@@H](O)[C@@H](O)CO.NC1=NC=NC2=C1N=CN2[C@@H]1O[C@H](COP(=O)([O-])OP(=O)([O-])OP(=O)([O-])[O-])[C@@H](O)[C@H]1O>>O=P([O-])([O-])OC[C@@H](O)[C@@H](O)CO.NC1=NC=NC2=C1N=CN2[C@@H]1O[C@H](COP(=O)([O-])OP(=O)([O-])[O-])[C@@H](O)[C@H]1O.[H+]
Status: approved, chemically balanced.
Gene Ontology function: GO:0047878 erythritol kinase activity
Cross-references: MetaCyc ERYTHRITOL-KINASE-RXN; KEGG R02430

Literature: PMID:12639570, PMID:13908588
